Organism: Homo sapiens
Source: PhosphoSitePlus regulatory sites

Modified sites with a known effect (3):
- S96 phosphorylation: IEDLSQNsITGEHSQ | function: activity, inhibited | note: Regulates the cotransporter activity | PMID 24043619
- T991 phosphorylation: SAYTYERtLMMEQRS | domain SLC12 | function: molecular association, regulation; activity, inhibited | protein binding: STLK3 (induced) | PMID 19665974; 24043619; 27485015; 27782176
- T1048 phosphorylation: YQEKVHMtWTKDKYM | domain SLC12 | function: activity, inhibited | note: acute cell swelling; Regulates the cotransporter activity | PMID 19665974; 24043619; 27782176

Protein: SLC12A6 (solute carrier family 12 member 6)
Protein type: Membrane protein, integral; Membrane protein, multi-pass; Transporter; Transporter, SLC family
UniProt: Q9UHW9
